Organism: Homo sapiens

Ligands in cell-cell communication lists:
NECTIN2 (Nectin-2): listed by ConnectomeDB2025, ICELLNET v2, LRdb, NicheNet v2, OmniPath ligrecextra, connectomeDB2020; Checkpoint: Nectin; plasma membrane ligand; PMID 26755705, 30659054, 33147937, 38626767
PVR (Poliovirus receptor): listed by ICELLNET (via LIANA), NicheNet v2, connectomeDB2020; plasma membrane; secreted ligand; PMID 30659055
CLSTN1 (Calsyntenin-1): listed by NicheNet v1; predicted
PLXNB2 (Plexin-B2): listed by NicheNet v1; predicted

Receptor: PVRIG
Protein name: Transmembrane protein PVRIG